Reaction: UTP (MNXM1101474) + H(+) (MNXM1) + Thioredoxin (MNXM741334) = dUTP (MNXM452) + trdox (MNXM729079) + H2O (WATER)
Mass and charge balanced.
Compounds:
- UTP (MNXM1101474; chebi:46398), C9H11N2O15P3, charge -4, SMILES O=C1C=CN([C@@H]2O[C@H](COP(=O)([O-])OP(=O)([O-])OP(=O)([O-])[O-])[C@@H](O)[C@H]2O)C(=O)N1
- H(+) (MNXM1; mnx:PROTON), H, charge 1, SMILES [H+]
- Thioredoxin (MNXM741334; keggC:C00342), C10H14N4O4S2*4, charge 0, SMILES [*]N[C@@H](CS)C(=O)N[C@@H]([*])C(=O)N[C@@H]([*])C(=O)N[C@@H](CS)C([*])=O
- dUTP (MNXM452; chebi:61555), C9H11N2O14P3, charge -4, SMILES O=C1C=CN([C@H]2C[C@H](O)[C@@H](COP(=O)([O-])OP(=O)([O-])OP(=O)([O-])[O-])O2)C(=O)N1
- trdox (MNXM729079; seedM:cpd11420), C10H13N4O4S2*4, charge 1, SMILES [*][NH2+][C@H]1CSSC[C@@H](C([*])=O)NC(=O)[C@H]([*])NC(=O)[C@H]([*])NC1=O
- H2O (WATER; mnx:WATER), H2O, charge 0, SMILES [H]O[H]

The same reaction in each source database:
- ModelSEED: UTP + trdrd = H2O + dUTP + trdox

Names: 2'-Deoxyuridine 5'-triphosphate:oxydized-thioredoxin 2'-oxidoreductase; 2'-Deoxyuridine 5'-triphosphate:oxydized-thioredoxin; 2'-oxidoreductase; R02023; Ribonucleotide reductase: UTP; anaerobic ribonucleoside-triphosphate reductase; ribonucleoside-triphosphate reductase (UTP); ribonucleoside-triphosphate reductase (thioredoxin)
EC numbers: 1.17.4.2 (ribonucleoside-triphosphate reductase (thioredoxin))
Source identifiers: ModelSEED rxn05236
MetaNetX MNXR146352
